Reaction: formaldehyde (MNXM1364673) + 3-methylxanthine (MNXM1890) + NADP(+) (MNXM5) + H2O (WATER) = H(+) (MNXM1) + O2 (MNXM735438) + NADPH (MNXM738702) + theobromine (MNXM905)
Mass and charge balanced.
Compounds:
- formaldehyde (MNXM1364673; chebi:16842), CH2O, charge 0, SMILES [H]C([H])=O
- 3-methylxanthine (MNXM1890; chebi:62208), C6H6N4O2, charge 0, SMILES CN1C(=O)NC(=O)C2=C1N=CN2
- NADP(+) (MNXM5; chebi:58349), C21H25N7O17P3, charge -3, SMILES NC(=O)C1=CC=C[N+]([C@@H]2O[C@H](COP(=O)([O-])OP(=O)([O-])OC[C@H]3O[C@@H](N4C=NC5=C4N=CN=C5N)[C@H](OP(=O)([O-])[O-])[C@@H]3O)[C@@H](O)[C@H]2O)=C1
- H2O (WATER; mnx:WATER), H2O, charge 0, SMILES [H]O[H]
- H(+) (MNXM1; mnx:PROTON), H, charge 1, SMILES [H+]
- O2 (MNXM735438; chebi:15379), O2, charge 0, SMILES O=O
- NADPH (MNXM738702; chebi:57783), C21H26N7O17P3, charge -4, SMILES NC(=O)C1=CN([C@@H]2O[C@H](COP(=O)([O-])OP(=O)([O-])OC[C@H]3O[C@@H](N4C=NC5=C4N=CN=C5N)[C@H](OP(=O)([O-])[O-])[C@@H]3O)[C@@H](O)[C@H]2O)C=CC1
- theobromine (MNXM905; chebi:28946), C7H8N4O2, charge 0, SMILES CN1C=NC2=C1C(=O)NC(=O)N2C

The same reaction in each source database:
- KEGG: Theobromine + NADPH + H+ + Oxygen <=> 3-Methylxanthine + NADP+ + Formaldehyde + H2O
- ModelSEED: NADPH + O2 + H+ + Theobromine = H2O + NADP + Formaldehyde + 3-Methylxanthine
- VMH: Nicotinamide adenine dinucleotide phosphate - reduced + O2 + h + 3,7-Dimethylxanthine => Water + Nicotinamide adenine dinucleotide phosphate + formaldehyde + 3-Methylxanthine

Names: R07964
EC numbers: 1.13.12.-
Source identifiers: KEGG R07964, ModelSEED rxn07754, VMH THBRR
MetaNetX MNXR111547
